Pathway: glycerol degradation via glycerol kinase pathway
Organism: Clostridium botulinum (strain Hall / ATCC 3502 / NCTC 13319 / Type A)

Class: Polyol metabolism

Sub-pathway: sn-glycerol 3-phosphate from glycerol
Step 1 of 1: Glycerol kinase, gene glpK (CBO2784), UniProt A5I5M0, EC 2.7.1.30
  glycerol + ATP = sn-glycerol 3-phosphate + ADP + H(+) [RHEA:21644]
  Regulation: Activated by phosphorylation and inhibited by fructose 1,6-bisphosphate (FBP).
  Function: Key enzyme in the regulation of glycerol uptake and metabolism. Catalyzes the phosphorylation of glycerol to yield sn-glycerol 3-phosphate.
  Evidence for the pathway: by sequence model
